Ortholog: epidermal growth factor receptor kinase substrate 8
KEGG ortholog K17277
Symbol: EPS8

Diseases:
  Deafness, autosomal recessive (H00605)
  Hypotrichosis (H00786)
  Marie-Unna hereditary hypotrichosis (H00858)

Functional classification:
  KEGG Orthology (KO) > Brite Hierarchies > Protein families: genetic information processing > Membrane trafficking
  KEGG Orthology (KO) > Brite Hierarchies > Protein families: signaling and cellular processes > Cilium and associated proteins
  KEGG Orthology (KO) > Brite Hierarchies > Protein families: signaling and cellular processes > Exosome
  Membrane trafficking > Autophagy > Chaperone mediated autophagy (CMA) > Selective cargos
  Cilium and associated proteins > Other cilia and associated proteins > Stereociliary proteins
  Exosome > Exosomal proteins > Exosomal proteins of epithelial cells

Genes in model organisms:
  Homo sapiens (human): EPS8, EPS8L1, EPS8L2, EPS8L3
  Mus musculus (house mouse): Eps8, Eps8l1, Eps8l2, Eps8l3
  Drosophila melanogaster (fruit fly): aru, CG8907
  Caenorhabditis elegans (nematode): eps-8
  Rattus norvegicus (rat): Eps8l3, Eps8, Eps8l1, Eps8l2
  Danio rerio (zebrafish): eps8l3a, eps8a, eps8l3b, eps8l1a, eps8l1b, eps8l2

References:
  Disanza A et al. Eps8 controls actin-based motility by capping the barbed ends of actin filaments. Nat Cell Biol 6:1180-8 (2004) doi:10.1038/ncb1199
